Adrenergic signaling in cardiomyocytes
Signed signalling graph, receptors to effectors. Organism: Homo sapiens.

PPP2R3B (any of PPP2R3B, PPP2R3C, PPP2CA, PPP2CB, PPP2R1A, PPP2R1B, PPP2R2A, PPP2R2B, PPP2R2C, PPP2R3A, PPP2R5A, PPP2R5B, PPP2R5C, PPP2R5D, PPP2R5E, PPP2R2D) inhibits (-) CACNG3; RYR2
PPP1CA (any of PPP1CA, PPP1CB, PPP1CC) inhibits (-) CACNG3; RYR2
(R)-noradrenaline activates (+) ADRB1; ADRB2
(R)-adrenaline activates (+) ADRB1; ADRB2
isoprenaline activates (+) ADRB1; ADRB2
ADRB2 activates (+) GNAS; GNAI1
GNAI1 (any of GNAI1, GNAI2, GNAI3) activates (+) PIK3R5; MAPK1
MAPK1 (any of MAPK1, MAPK3) activates (+) Apoptosis
PIK3R5 (any of PIK3R5, PIK3CA, PIK3CB, PIK3CD, PIK3CG, PIK3R1, PIK3R2, PIK3R3) activates (+) AKT3
AKT3 (any of AKT3, AKT1, AKT2) activates (+) Glycogen biosynthesis
GNAS activates (+) ADCY1
ADRB1 activates (+) GNAS
ADCY1 (any of ADCY1, ADCY2, ADCY3, ADCY5, ADCY6, ADCY7, ADCY8, ADCY9, ADCY4) activates (+) 3',5'-cyclic AMP; RAPGEF3
RAPGEF3 (any of RAPGEF3, RAPGEF4) activates (+) MAPK14
MAPK14 (any of MAPK14, MAPK11, MAPK13, MAPK12) activates (+) Stress response
3',5'-cyclic AMP activates (+) PRKACA
PRKACA (any of PRKACA, PRKACB, PRKACG) activates (+) TNNI3 TPM1; CACNG3; ATP1B4; SLC9A1; RYR2; CREB3; SCN1B; SLC8A1; PPP1R1A; ATP2B1; KCNE1; ATP2A2 PLN; TNNC1 TNNT2 TNNI3
KCNE1 (any of KCNE1, KCNQ1) activates (+) Ion transport
ATP2B1 (any of ATP2B1, ATP2B2, ATP2B3, ATP2B4) activates (+) Ion transport
SLC8A1 activates (+) Sodium transport
SLC9A1 activates (+) Sodium transport
ATP1B4 (any of ATP1B4, ATP1A1, ATP1A2, ATP1A3, ATP1A4, ATP1B1, ATP1B2, ATP1B3, FXYD2) activates (+) Ion transport / Sodium/potassium transport
PPP2R3B (any of PPP2R3B, PPP2R3C, PPP2CA, PPP2CB, PPP2R1A, PPP2R1B, PPP2R2A, PPP2R2B, PPP2R2C, PPP2R3A, PPP2R5A, PPP2R5B, PPP2R5C, PPP2R5D, PPP2R5E, PPP2R2D) inhibits (-) TNNI3 TPM1; TNNC1 TNNT2 TNNI3
TNNC1 TNNT2 TNNI3 activates (+) ACTC1 TPM1; ACTC1 MYH6
CREM inhibits (-) CREB3; BCL2
BCL2 activates (+) Apoptosis
PPP2R3B (any of PPP2R3B, PPP2R3C, PPP2CA, PPP2CB, PPP2R1A, PPP2R1B, PPP2R2A, PPP2R2B, PPP2R2C, PPP2R3A, PPP2R5A, PPP2R5B, PPP2R5C, PPP2R5D, PPP2R5E, PPP2R2D) inhibits (-) PPP1R1A
calcium atom activates (+) PRKCA
(R)-noradrenaline activates (+) ADRA1D
(R)-adrenaline activates (+) ADRA1D
ADRA1D (any of ADRA1D, ADRA1B, ADRA1A) activates (+) GNAQ
Ile(5)-angiotensin II activates (+) AGTR1
AGTR1 (any of AGTR1, AGTR2) activates (+) GNAQ
GNAQ activates (+) PLCB1
PLCB1 (any of PLCB1, PLCB2, PLCB3, PLCB4) activates (+) diglyceride; 1D-myo-inositol 1,4,5-trisphosphate
diglyceride activates (+) PRKCA
PRKCA activates (+) PPP1R1A; MAPK1
MAPK1 (any of MAPK1, MAPK3) activates (+) RPS6KA5
RPS6KA5 activates (+) CREB3
CREB3 (any of CREB3, CREB1, ATF2, ATF6B, CREB3L4, ATF4, CREB3L2, CREB3L3, CREB3L1, CREB5) activates (+) Unfolded protein response / Transcription regulation
PPP1R1A inhibits (-) PPP1CA
PPP1CA (any of PPP1CA, PPP1CB, PPP1CC) activates (+) ATP2A2 PLN
ATP2A2 PLN activates (+) Ion transport
CAMK2A (any of CAMK2A, CAMK2B, CAMK2D, CAMK2G) activates (+) CACNG3; RYR2; SCN1B
SCN1B (any of SCN1B, SCN4B, SCN5A, SCN7A) activates (+) Sodium transport
CACNG3 (any of CACNG3, CACNG2, CACNG5, CACNG4, CACNA2D3, CACNG8, CACNG7, CACNG6, CACNA1C, CACNA1D, CACNA1F, CACNA1S, CACNA2D1, CACNB1, CACNB2, CACNB3, CACNB4, CACNG1, CACNA2D2, CACNA2D4) activates (+) calcium atom
calcium atom activates (+) RYR2; CALML6
CALML6 (any of CALML6, CALML5, CALM1, CALM2, CALM3, CALML3) activates (+) CAMK2A
RYR2 activates (+) Ion transport

Genes (148): ACTC1, ADCY1, ADCY2, ADCY3, ADCY4, ADCY5, ADCY6, ADCY7, ADCY8, ADCY9, ADRA1A, ADRA1B, ADRA1D, ADRB1, ADRB2, AGTR1, AGTR2, AKT1, AKT2, AKT3, ATF2, ATF4, ATF6B, ATP1A1, ATP1A2, ATP1A3, ATP1A4, ATP1B1, ATP1B2, ATP1B3, ATP1B4, ATP2A2, ATP2B1, ATP2B2, ATP2B3, ATP2B4, BCL2, CACNA1C, CACNA1D, CACNA1F, CACNA1S, CACNA2D1, CACNA2D2, CACNA2D3, CACNA2D4, CACNB1, CACNB2, CACNB3, CACNB4, CACNG1, CACNG2, CACNG3, CACNG4, CACNG5, CACNG6, CACNG7, CACNG8, CALM1, CALM2, CALM3, CALML3, CALML5, CALML6, CAMK2A, CAMK2B, CAMK2D, CAMK2G, CREB1, CREB3, CREB3L1, CREB3L2, CREB3L3, CREB3L4, CREB5, CREM, FXYD2, GNAI1, GNAI2, GNAI3, GNAQ, GNAS, KCNE1, KCNQ1, MAPK1, MAPK11, MAPK12, MAPK13, MAPK14, MAPK3, MYH6, MYH7, MYL2, MYL3, MYL4, PIK3CA, PIK3CB, PIK3CD, PIK3CG, PIK3R1, PIK3R2, PIK3R3, PIK3R5, PLCB1, PLCB2, PLCB3, PLCB4, PLN, PPP1CA, PPP1CB, PPP1CC, PPP1R1A, PPP2CA, PPP2CB, PPP2R1A, PPP2R1B, PPP2R2A, PPP2R2B, PPP2R2C, PPP2R2D, PPP2R3A, PPP2R3B, PPP2R3C, PPP2R5A, PPP2R5B, PPP2R5C, PPP2R5D, PPP2R5E, PRKACA, PRKACB, PRKACG, PRKCA, RAPGEF3, RAPGEF4, RPS6KA5, RYR2, SCN1B, SCN4B, SCN5A, SCN7A, SLC8A1, SLC9A1, TNNC1, TNNI3, TNNT2, TPM1, TPM2, TPM3, TPM4